Oligomycins
Mus musculus, Comparative Toxicogenomics Database, MeSH D009840

Oligomycins results in increased expression of mRNA:
- Abca1, Abcg4, Hmgcr, Mvk, Skap1, Srebf1, Srebf2, Star (PMID 23227865)

Oligomycins results in increased phosphorylation of protein:
- Akt1, Plcg1, Prkaa1 (PMID 19901985)

Oligomycins affects the expression of protein:
- Abca1 (PMID 23227865)

Oligomycins results in decreased expression of protein:
- Star (PMID 16469751)

Interactions in context:
- Oligomycins inhibits the reaction [[Bucladesine co-treated with APOA1 protein] results in increased expression of ABCA1 protein] (PMID 23227865)
- Glyburide inhibits the reaction [[Oligomycins co-treated with Deoxyglucose] results in increased activity of [KCNJ11 protein binds to ABCC9 protein]] (PMID 28842488)
- [Oligomycins co-treated with Deoxyglucose] results in increased activity of [KCNJ11 protein binds to ABCC9 protein] (PMID 28842488)

Effects on cell and tissue processes:
- Oligomycins results in decreased aerobic electron transport chain, in Adipose Tissue, White (PMID 29910772)
- 2,4-Dinitrophenol inhibits the reaction [Oligomycins promotes the reaction [Glucose results in decreased aerobic respiration]], in Macrophages, Cells, Cultured (PMID 26358042)
- 2,4-Dinitrophenol inhibits the reaction [Oligomycins promotes the reaction [Glucose results in decreased aerobic respiration]], in RAW 264.7 Cells (PMID 26358042)
- 2,4-Dinitrophenol inhibits the reaction [Oligomycins results in decreased aerobic respiration], in Macrophages, Cells, Cultured (PMID 26358042)
- 2,4-Dinitrophenol inhibits the reaction [Oligomycins results in decreased aerobic respiration], in RAW 264.7 Cells (PMID 26358042)
- Lipopolysaccharides inhibits the reaction [2,4-Dinitrophenol inhibits the reaction [Oligomycins promotes the reaction [Glucose results in decreased aerobic respiration]]], in Macrophages, Cells, Cultured (PMID 26358042)
- Lipopolysaccharides inhibits the reaction [2,4-Dinitrophenol inhibits the reaction [Oligomycins results in decreased aerobic respiration]], in Macrophages, Cells, Cultured (PMID 26358042)
- Oligomycins promotes the reaction [Glucose results in decreased aerobic respiration], in Macrophages, Cells, Cultured (PMID 26358042)
- Oligomycins promotes the reaction [Glucose results in decreased aerobic respiration], in RAW 264.7 Cells (PMID 26358042)
- Oligomycins results in decreased aerobic respiration, in Macrophages, Cells, Cultured (PMID 26358042)
- Oligomycins results in decreased aerobic respiration, in RAW 264.7 Cells (PMID 26358042)
- Oligomycins results in decreased aerobic respiration, in Cartilage, Articular, Chondrocytes, Cells, Cultured (PMID 26108578)
- Paraquat inhibits the reaction [Oligomycins results in decreased aerobic respiration], in Cartilage, Articular, Chondrocytes, Cells, Cultured (PMID 26108578)
- SOD2 protein inhibits the reaction [Oligomycins results in decreased aerobic respiration], in Cartilage, Articular, Chondrocytes, Cells, Cultured (PMID 26108578)
- Oligomycins results in increased apoptotic process, in Macrophages, Cell Line, Tumor (PMID 23227865)
- Oligomycins results in decreased ATP biosynthetic process, in NIH 3T3 Cells (PMID 19923925)
- Oligomycins inhibits the reaction [Sirolimus results in decreased cell death], in T-Lymphocytes (PMID 21611151)
- Oligomycins promotes the reaction [Glucose deficiency results in increased cell death], in NIH 3T3 Cells (PMID 19923925)
- Oligomycins results in increased cell death, in Astrocytes, Cells, Cultured (PMID 21219333)
- Oligomycins results in decreased cell population proliferation, in Macrophages, Cell Line, Tumor (PMID 23227865)
- dorsomorphin inhibits the reaction [[Oligomycins affects cellular calcium ion homeostasis] which results in increased abundance of Calcium], in Hypothalamus, Neurons, Intracellular Space (PMID 28877214)
- Oligomycins affects cellular calcium ion homeostasis, in Hypothalamus, Neurons, Intracellular Space (PMID 28877214)
- [Oligomycins affects cellular calcium ion homeostasis] which results in increased abundance of Calcium, in Hypothalamus, Neurons, Intracellular Space (PMID 28877214)
- Carbonyl Cyanide p-Trifluoromethoxyphenylhydrazone affects the reaction [Oligomycins inhibits the reaction [[Veratridine co-treated with Lactic Acid] results in increased cellular respiration]], in Brain, Synaptosomes, Mitochondria (PMID 27545309)
- Carbonyl Cyanide p-Trifluoromethoxyphenylhydrazone inhibits the reaction [Oligomycins inhibits the reaction [[Veratridine co-treated with Glucose] results in increased cellular respiration]], in Brain, Synaptosomes, Mitochondria (PMID 27545309)
- Carbonyl Cyanide p-Trifluoromethoxyphenylhydrazone inhibits the reaction [Oligomycins inhibits the reaction [[Veratridine co-treated with Pyruvic Acid] results in increased cellular respiration]], in Brain, Synaptosomes, Mitochondria (PMID 27545309)
- Carbonyl Cyanide p-Trifluoromethoxyphenylhydrazone inhibits the reaction [Oligomycins inhibits the reaction [Veratridine results in increased cellular respiration]], in Brain, Synaptosomes, Mitochondria (PMID 27545309)
- Oligomycins inhibits the reaction [[Veratridine co-treated with Glucose] results in increased cellular respiration], in Brain, Synaptosomes, Mitochondria (PMID 27545309)
- Oligomycins inhibits the reaction [[Veratridine co-treated with Lactic Acid] results in increased cellular respiration], in Brain, Synaptosomes, Mitochondria (PMID 27545309)
- Oligomycins inhibits the reaction [[Veratridine co-treated with Pyruvic Acid] results in increased cellular respiration], in Brain, Synaptosomes, Mitochondria (PMID 27545309)
- Oligomycins inhibits the reaction [Veratridine results in increased cellular respiration], in Brain, Synaptosomes, Mitochondria (PMID 27545309)
- [Rotenone co-treated with Antimycin A] inhibits the reaction [Carbonyl Cyanide p-Trifluoromethoxyphenylhydrazone affects the reaction [Oligomycins inhibits the reaction [[Veratridine co-treated with Lactic Acid] results in increased cellular respiration]]], in Brain, Synaptosomes, Mitochondria (PMID 27545309)
- [Rotenone co-treated with Antimycin A] inhibits the reaction [Carbonyl Cyanide p-Trifluoromethoxyphenylhydrazone inhibits the reaction [Oligomycins inhibits the reaction [[Veratridine co-treated with Glucose] results in increased cellular respiration]]], in Brain, Synaptosomes, Mitochondria (PMID 27545309)
- [Rotenone co-treated with Antimycin A] inhibits the reaction [Carbonyl Cyanide p-Trifluoromethoxyphenylhydrazone inhibits the reaction [Oligomycins inhibits the reaction [[Veratridine co-treated with Pyruvic Acid] results in increased cellular respiration]]], in Brain, Synaptosomes, Mitochondria (PMID 27545309)
- [Rotenone co-treated with Antimycin A] inhibits the reaction [Carbonyl Cyanide p-Trifluoromethoxyphenylhydrazone inhibits the reaction [Oligomycins inhibits the reaction [Veratridine results in increased cellular respiration]]], in Brain, Synaptosomes, Mitochondria (PMID 27545309)
- Oligomycins affects chemical synaptic transmission, in Peripheral Nervous System (PMID 16288931)
- Oligomycins inhibits the reaction [Mefloquine affects chemical synaptic transmission], in Peripheral Nervous System (PMID 16288931)
- Oligomycins inhibits the reaction [decursin inhibits the reaction [[Streptozocin results in increased sensory perception of pain] which results in increased detection of mechanical stimulus involved in sensory perception of pain]], in Foot (PMID 39299373)
- Oligomycins inhibits the reaction [decursin inhibits the reaction [[Streptozocin results in increased sensory perception of pain] which results in increased detection of temperature stimulus involved in sensory perception of pain]], in Foot (PMID 39299373)
- 2,4-Dinitrophenol inhibits the reaction [Oligomycins results in decreased glycolytic process], in Macrophages, Cells, Cultured (PMID 26358042)
- 2,4-Dinitrophenol inhibits the reaction [Oligomycins results in decreased glycolytic process], in RAW 264.7 Cells (PMID 26358042)
- Lipopolysaccharides inhibits the reaction [2,4-Dinitrophenol inhibits the reaction [Oligomycins results in decreased glycolytic process]], in Macrophages, Cells, Cultured (PMID 26358042)
- Oligomycins promotes the reaction [Glucose results in increased glycolytic process], in Macrophages, Cells, Cultured (PMID 26358042)
- Oligomycins promotes the reaction [Glucose results in increased glycolytic process], in RAW 264.7 Cells (PMID 26358042)
- Oligomycins results in decreased glycolytic process, in Macrophages, Cells, Cultured (PMID 26358042)
- Oligomycins results in decreased glycolytic process, in RAW 264.7 Cells (PMID 26358042)
- Oligomycins inhibits the reaction [2,4-Dinitrophenol inhibits the reaction [Adenosine Triphosphate results in increased negative regulation of inward rectifier potassium channel activity]], in Myocytes, Cardiac, Cells, Cultured (PMID 11390963)
- Oligomycins results in increased negative regulation of mitochondrial ATP synthesis coupled electron transport, in Muscle, Skeletal, Muscle Cells, Cell Line (PMID 34302933)
- Oligomycins results in decreased oxidative phosphorylation, in T-Lymphocytes (PMID 21611151)
- Oligomycins results in decreased oxidative phosphorylation, in RAW 264.7 Cells (PMID 26358042)
- Oligomycins results in decreased oxidative phosphorylation, in Macrophages, Cells, Cultured (PMID 26358042)
- manganese chloride inhibits the reaction [Oligomycins results in increased positive regulation of glycolytic process], in Astrocytes, Cells, Cultured (PMID 28539244)
- Oligomycins results in increased positive regulation of glycolytic process, in Astrocytes, Cells, Cultured (PMID 28539244)
- [Oligomycins co-treated with Deoxyglucose co-treated with Glucose deficiency] results in increased positive regulation of reactive oxygen species biosynthetic process, in Motor Neurons, Hybrid Cells (PMID 28085149)
- SOD1 protein inhibits the reaction [[Oligomycins co-treated with Deoxyglucose co-treated with Glucose deficiency] results in increased positive regulation of reactive oxygen species biosynthetic process], in Motor Neurons, Hybrid Cells (PMID 28085149)
- Oligomycins affects regulation of mitochondrial membrane potential, in Macrophages, Cell Line, Tumor (PMID 23227865)
- Oligomycins results in increased regulation of mitochondrial membrane potential, in T-Lymphocytes (PMID 21611151)
- Oligomycins results in increased response to oxidative stress, in T-Lymphocytes (PMID 21611151)
